Organism: Homo sapiens
Source: CellChatDB complex, pathway

Members (8):
1. ACVR2A, ACVR2B, BAMBI, FST, INHBA, INHBB, INHBC, INHBE

Category: ACTIVIN